Carbidopa
Homo sapiens, Comparative Toxicogenomics Database, MeSH D002230

Interactions in context:
- Carbidopa inhibits the reaction [Cisplatin results in increased expression of BAX protein] (PMID 34560070)
- [sarpogrelate co-treated with Carbidopa] inhibits the reaction [Cisplatin results in increased expression of BAX protein] (PMID 34560070)
- Carbidopa inhibits the reaction [Cisplatin results in decreased expression of BCL2 protein] (PMID 34560070)
- [sarpogrelate co-treated with Carbidopa] inhibits the reaction [Cisplatin results in decreased expression of BCL2 protein] (PMID 34560070)
- Carbidopa inhibits the reaction [Cisplatin results in increased cleavage of CASP3 protein] (PMID 34560070)
- [sarpogrelate co-treated with Carbidopa] inhibits the reaction [Cisplatin results in increased cleavage of CASP3 protein] (PMID 34560070)
- Carbidopa inhibits the reaction [Cisplatin results in increased cleavage of CASP9 protein] (PMID 34560070)
- [sarpogrelate co-treated with Carbidopa] inhibits the reaction [Cisplatin results in increased cleavage of CASP9 protein] (PMID 34560070)
- COMT protein results in increased methylation of Carbidopa (PMID 11160877)
- Carbidopa binds to and results in decreased activity of DDC protein (PMID 35151785)
- Carbidopa inhibits the reaction [Cisplatin results in increased secretion of IL1B protein] (PMID 34560070)
- [sarpogrelate co-treated with Carbidopa] inhibits the reaction [Cisplatin results in increased secretion of IL1B protein] (PMID 34560070)
- Carbidopa inhibits the reaction [Carbon Tetrachloride results in increased expression of MAOA mRNA] (PMID 35202708)
- Carbidopa inhibits the reaction [Carbon Tetrachloride results in increased expression of MAOA protein] (PMID 35202708)
- Carbidopa inhibits the reaction [Cisplatin results in increased phosphorylation of RELA protein] (PMID 34560070)
- [sarpogrelate co-treated with Carbidopa] inhibits the reaction [Cisplatin results in increased phosphorylation of RELA protein] (PMID 34560070)
- Carbidopa inhibits the reaction [Cisplatin results in increased phosphorylation of STAT3 protein] (PMID 34560070)
- [sarpogrelate co-treated with Carbidopa] inhibits the reaction [Cisplatin results in increased phosphorylation of STAT3 protein] (PMID 34560070)
- Carbidopa inhibits the reaction [Cisplatin results in increased secretion of TNF protein] (PMID 34560070)
- [sarpogrelate co-treated with Carbidopa] inhibits the reaction [Cisplatin results in increased secretion of TNF protein] (PMID 34560070)

Effects on cell and tissue processes:
- Carbidopa inhibits the reaction [Cisplatin results in increased apoptotic chromosome condensation], in Kidney Tubules, Proximal, Cell Line, Intracellular Space (PMID 34560070)
- [sarpogrelate co-treated with Carbidopa] inhibits the reaction [Cisplatin results in increased apoptotic chromosome condensation], in Kidney Tubules, Proximal, Cell Line, Intracellular Space (PMID 34560070)
- Carbidopa inhibits the reaction [[Carbon Tetrachloride affects ATP metabolic process] which results in decreased abundance of Adenosine Triphosphate], in Liver, Cell Line, Intracellular Space (PMID 35202708)
- Carbidopa promotes the reaction [sarpogrelate inhibits the reaction [[Carbon Tetrachloride affects ATP metabolic process] which results in decreased abundance of Adenosine Triphosphate]], in Liver, Cell Line, Intracellular Space (PMID 35202708)
- sarpogrelate promotes the reaction [Carbidopa inhibits the reaction [[Carbon Tetrachloride affects ATP metabolic process] which results in decreased abundance of Adenosine Triphosphate]], in Liver, Cell Line, Intracellular Space (PMID 35202708)
- Carbidopa inhibits the reaction [Carbon Tetrachloride results in decreased cellular metabolic process], in Liver, Cell Line (PMID 35202708)
- Carbidopa inhibits the reaction [Cisplatin results in decreased cellular metabolic process], in Kidney Tubules, Proximal, Cell Line (PMID 34560070)
- [sarpogrelate co-treated with Carbidopa] inhibits the reaction [Cisplatin results in decreased cellular metabolic process], in Kidney Tubules, Proximal, Cell Line (PMID 34560070)
- Carbidopa inhibits the reaction [[Carbon Tetrachloride affects hydrogen peroxide metabolic process] which results in increased abundance of Hydrogen Peroxide], in Liver, Cell Line (PMID 35202708)
- Carbidopa promotes the reaction [sarpogrelate inhibits the reaction [[Carbon Tetrachloride affects hydrogen peroxide metabolic process] which results in increased abundance of Hydrogen Peroxide]], in Liver, Cell Line (PMID 35202708)
- sarpogrelate promotes the reaction [Carbidopa inhibits the reaction [[Carbon Tetrachloride affects hydrogen peroxide metabolic process] which results in increased abundance of Hydrogen Peroxide]], in Liver, Cell Line (PMID 35202708)
- Carbidopa inhibits the reaction [[Cisplatin affects lipid catabolic process] which results in increased abundance of Malondialdehyde], in Kidney Tubules, Proximal, Cell Line (PMID 34560070)
- [sarpogrelate co-treated with Carbidopa] inhibits the reaction [[Cisplatin affects lipid catabolic process] which results in increased abundance of Malondialdehyde], in Kidney Tubules, Proximal, Cell Line (PMID 34560070)
- Carbidopa results in decreased positive regulation of urine volume, in Kidney (PMID 7733318)
- Carbidopa inhibits the reaction [[Carbon Tetrachloride affects reactive oxygen species metabolic process] which results in increased abundance of Reactive Oxygen Species], in Liver, Cell Line, Intracellular Space (PMID 35202708)
- Carbidopa inhibits the reaction [[Cisplatin affects reactive oxygen species metabolic process] which results in increased abundance of Reactive Oxygen Species], in Kidney Tubules, Proximal, Cell Line, Intracellular Space (PMID 34560070)
- Carbidopa inhibits the reaction [[Cisplatin affects reactive oxygen species metabolic process] which results in increased abundance of Reactive Oxygen Species], in Kidney Tubules, Proximal, Cell Line, Mitochondria (PMID 34560070)
- Carbidopa promotes the reaction [sarpogrelate inhibits the reaction [[Carbon Tetrachloride affects reactive oxygen species metabolic process] which results in increased abundance of Reactive Oxygen Species]], in Liver, Cell Line, Intracellular Space (PMID 35202708)
- [sarpogrelate co-treated with Carbidopa] inhibits the reaction [[Cisplatin affects reactive oxygen species metabolic process] which results in increased abundance of Reactive Oxygen Species], in Kidney Tubules, Proximal, Cell Line, Intracellular Space (PMID 34560070)
- [sarpogrelate co-treated with Carbidopa] inhibits the reaction [[Cisplatin affects reactive oxygen species metabolic process] which results in increased abundance of Reactive Oxygen Species], in Kidney Tubules, Proximal, Cell Line, Mitochondria (PMID 34560070)
- sarpogrelate promotes the reaction [Carbidopa inhibits the reaction [[Carbon Tetrachloride affects reactive oxygen species metabolic process] which results in increased abundance of Reactive Oxygen Species]], in Liver, Cell Line, Intracellular Space (PMID 35202708)
- Carbidopa results in decreased renal sodium excretion, in Urine (PMID 7733318)
- Carbidopa results in increased response to L-dopa (PMID 23206800)
- Carbidopa inhibits the reaction [[Carbon Tetrachloride affects serotonin metabolic process] which results in increased abundance of Serotonin], in Liver, Cell Line, Intracellular Space (PMID 35202708)
- Carbidopa inhibits the reaction [[Cisplatin affects serotonin metabolic process] which results in increased abundance of Serotonin], in Kidney Tubules, Proximal, Cell Line (PMID 34560070)
- [sarpogrelate co-treated with Carbidopa] inhibits the reaction [[Cisplatin affects serotonin metabolic process] which results in increased abundance of Serotonin], in Kidney Tubules, Proximal, Cell Line (PMID 34560070)
- Carbidopa inhibits the reaction [Cisplatin results in decreased superoxide dismutase activity], in Kidney Tubules, Proximal, Cell Line (PMID 34560070)
- [sarpogrelate co-treated with Carbidopa] inhibits the reaction [Cisplatin results in decreased superoxide dismutase activity], in Kidney Tubules, Proximal, Cell Line (PMID 34560070)
